Pathway figure: Rac1, A Potential Target for Tumor Therapy
Paper: Rac1, A Potential Target for Tumor Therapy. Jiaxin Liang, et al. Front Oncol. 2021;11:674426. PMC8165220, F3
Possible Homo sapiens genes, matched automatically to the figure's text: RAB35, CDC42, LCAT, CTNNB1, CDH1, RAC1, ERBB2, VAV2, NR2F2-AS1, PLS1, IQGAP1, ARHGAP24, OIP5, BMPR2, JUN, ROCK2, SEMA3F, SEMA3C, NRP2, PAK1, PAK2, MMP2

Caption: Rac1 is involved in tumorigenesis. Schematic diagram of the Rac1 signaling pathway and effectors. The Rac1 signaling pathway plays an important role in the pathobiology of various tumor progression processes, including tumor cell proliferation, cell cycle, apoptosis, tumor cell invasion, and migration, tumor angiogenesis, and tumor cell stemness. ARHGAP24: Rho GTPase activating protein 24; PKC-ζ: protein kinase C-ζ; PAKs: p21 activated kinase; M1-Exos: M1-type macrophage-derived exosomes; IQGAP1:IQ-guanosine triphosphatease-activating protein 1; SDF-1α: stromal cell-derived factor 1-α; Sema3F: semaphorin-3F; Sema3C: Semaphorin-3C.
